MNXR156492: Lipopolysaccharide with a short O-antigenconsisting of 15 repeat unitsgroup O:2 export

Reaction: Periplasmic lipopolysaccharide group O:2 with a short O antigen polysaccharide [side 1] = Periplasmic lipopolysaccharide group O:2 with a short O antigen polysaccharide [side 2]
Mass and charge balanced. Transport between compartments.
Compounds:
- Periplasmic lipopolysaccharide group O:2 with a short O antigen polysaccharide (MNXM1092106; biggM:LPS2_ST)

The same reaction in each source database:
- BiGG EX_LPS2_ST_e (Lipopolysaccharide with a short O-antigenconsisting of 15 repeat unitsgroup O:2 export): Periplasmic lipopolysaccharide group O:2 with a short O antigen polysaccharide [model boundary] = Periplasmic lipopolysaccharide group O:2 with a short O antigen polysaccharide [extracellular]
- BiGG LPS2TST (Lipopolysaccharide with a short O-antigen consisting of 15 repeat units group O:2 lpt translocase via ATP binding cassette): Periplasmic lipopolysaccharide group O:2 with a short O antigen polysaccharide [extracellular] = Periplasmic lipopolysaccharide group O:2 with a short O antigen polysaccharide [periplasm]
